superpathway of phospholipid biosynthesis III (E. coli)

Organism: Escherichia coli K-12 MG1655
Source: EcoCyc 27.1

Reaction steps:
[CDP-diacylglycerol biosynthesis II]
1. NAD(P)H + glycerone phosphate + H+ => NAD(P)+ + sn-glycerol 3-phosphate (EC 1.1.1.94; GLYC3PDEHYDROGBIOSYN-RXN)
   enzyme: glycerol-3-phosphate dehydrogenase, encoded by gpsA (b3608); inhibited by palmitoyl-CoA (noncompetitive), a long-chain acyl-CoA, sn-glycerol 3-phosphate (competitive), sn-glycerol 3-phosphate, palmitoyl-CoA; Km NADPH 3.4 µM, glycerone phosphate 180 µM, sn-glycerol 3-phosphate 30 µM, NADP+ 165 µM; evidence: experimental, PMID 4914567, 355254, 28326, 368067, 6985897, 6767719. Note: The enzyme was initially purified from E. coli B [PMID 4389388].  Glycerol phosphate is a competitive inhibitor with respect to dihydroxyacetone phosphate [PMID 28326].
2. sn-glycerol 3-phosphate + an acyl-[acp] => a 1-acyl-sn-glycerol-3-phosphate + a holo-[acyl-carrier protein] (EC 2.3.1.15; RXN-10462)
   enzyme: acyl-acp:sn-glycerol-3-phosphate 1-O-acyltransferase, encoded by plsB (b4041); evidence: experimental, PMID 7026564
3. a 1-acyl-sn-glycerol-3-phosphate + an acyl-[acp] => a 1,2-diacyl-sn-glycerol-3-phosphate + a holo-[acyl-carrier protein] (EC 2.3.1.51; 1-ACYLGLYCEROL-3-P-ACYLTRANSFER-RXN)
   enzyme: acyl-[acp]:1-acyl-sn-glycerol-3-phosphate 2-O-acyltransferase, encoded by plsC (b3018); evidence: experimental, PMID 7005223, 2211622
4. CTP + a 1,2-diacyl-sn-glycerol-3-phosphate + H+ => diphosphate + a CDP-diacylglycerol (EC 2.7.7.41; CDPDIGLYSYN-RXN)
   enzyme: CTP:phosphatidate cytidyltransferase, encoded by cdsA (b0175); evidence: experimental, PMID 30751, 2995359
[phosphatidylserine and phosphatidylethanolamine biosynthesis I]
5. a CDP-diacylglycerol + L-serine => CMP + an L-1-phosphatidylserine + H+ (EC 2.7.8.8; PHOSPHASERSYN-RXN)
   enzyme: phosphatidylserine synthase, encoded by pssA (b2585); activated by phosphatidylglycerolphosphate (1-palmitoyl, 2-oleoyl), Triton X-100, a cardiolipin; Km L-serine 85 µM; evidence: experimental, PMID 6268933, 1323044, 19072541, 179992, 193099, 224052, 6257710, 2820481, 6361023, 10320811, 15388336. Note: Early experiments, e.g. [PMID 14213340, 4552685, 4597846, 4604873, 4613576, 187212], were done with enzyme from E. coli B.  Cardiolipin was found to activate the enzyme and to lower the Km for L-serine to 29 µM; phosphatidylglycerol inhibited the enzyme [PMID 4613576].  The enzyme is specific for the L-glycero-3-P isomer of the liponucleotide [PMID 224052]. In the absence of serine, it can act as a CDP-diglyceride hydrolase [PMID 6361023].
6. an L-1-phosphatidylserine + H+ => an L-1-phosphatidyl-ethanolamine + CO2 (EC 4.1.1.65; PHOSPHASERDECARB-RXN)
   enzyme: phosphatidylserine decarboxylase, encoded by psd (b4160); cofactors: a pyruvoyl cofactor; inhibited by borohydride, hydrazine, hydroxylamine, cyanoborohydride; Km an L-1-phosphatidylserine 10.5 µM; evidence: experimental, PMID 7024734, 1495415, 1093166, 7011377, 3042771, 32430397, 32402247. Note: The enzyme was initially purified from an E. coli B strain [PMID 4598120, 1100627, 338609]; the protein sequences encoded by the E. coli K-12 MG1655 and B REL606 strains are 100% identical.  In vitro assays require the presence of a nonionic detergent such as Triton X-100 [PMID 4598120, 1100627]. The enzyme is highly specific for the naturally occurring isomers of phosphatidylserine. There appears to be little preference for the nature of the acyl chain length or the degree of saturation [PMID 4598120].  The pyruvoyl prosthetic group is in amide linkage to the amino terminus of the α subunit, derived from the serine at that position [PMID 338609, 3042771]. The enzyme is sensitive to a number of carbonyl reagents due to the fact that catalysis is mediated by the carbonyl moiety of the pyruvate prosthetic group [PMID 338609].
[cardiolipin biosynthesis III]
7. a CDP-diacylglycerol + sn-glycerol 3-phosphate => CMP + an L-1-phosphatidylglycerol-phosphate + H+ (EC 2.7.8.5; PHOSPHAGLYPSYN-RXN)
   enzyme: CDP-diacylglycerol—glycerol-3-phosphate 3-phosphatidyltransferase, encoded by pgsA (b1912); cofactors: Mg2+; inhibited by Ca2+, sn-glycerol 3-phosphate, a CDP-diacylglycerol (uncompetitive), L-glyceraldehyde 3-phosphate (competitive), a CDP-diacylglycerol; Km a CDP-diacylglycerol 46 µM, sn-glycerol 3-phosphate 320 µM; evidence: experimental. Note: High concentrations of CDP-diacylglycerol inhibit the reaction. The reaction proceeds through an ordered sequential Bi-Bi mechanism [PMID 793612, 3003065, 1323047].
8. an L-1-phosphatidylglycerol-phosphate + H2O => an L-1-phosphatidyl-glycerol + phosphate (EC 3.1.3.27; PGPPHOSPHA-RXN)
   enzyme: phosphatidylglycerophosphatase, encoded by pgpB (b1278); evidence: experimental, PMID 6296050
   enzyme: phosphatidylglycerophosphatase, encoded by pgpC (b2560); cofactors: Mg2+; inhibited by Hg2+, phosphate, NaF; evidence: experimental, PMID 21148555, 1309518. Note: Non-isoform-specific kinetic data for partially purified enzyme from E. coli B showed a Km of 83 μM and a pH optimum of 7.0 for phosphatidylglycerophosphatase [PMID 4292860]. Data from an E. coli K-12 derivative showed a Km of 80 μM [PMID 1323035]. The pH optimum for the PgpC isoform was 7.0 [PMID 1309518].
   enzyme: phosphatidylglycerophosphatase, encoded by pgpA (b0418); cofactors: Mg2+; evidence: experimental, PMID 6296050, 21148555. Note: Non-isoform-specific kinetic data for partially purified enzyme from E. coli B showed a Km of 83 μM and a pH optimum of 7.0 for phosphatidylglycerophosphatase [PMID 4292860]. Data from an E. coli K-12 derivative showed a Km of 80 μM [PMID 1323035].
9. an L-1-phosphatidyl-glycerol + an L-1-phosphatidyl-ethanolamine => a cardiolipin + ethanolamine (EC 2.7.8.41; RXN0-7012)
   enzyme: cardiolipin synthase, encoded by clsC (b1046); evidence: experimental, PMID 22988102
[cardiolipin biosynthesis I]
10. 2 L-1-phosphatidyl-glycerol => a cardiolipin + glycerol (EC 2.7.8.41; CARDIOLIPSYN-RXN)
   enzyme: cardiolipin synthase, encoded by clsA (b1249); activated by an L-1-phosphatidyl-inositol, an L-1-phosphatidyl-ethanolamine, an L-1-phosphatidylserine, phosphate, monopotassium phosphate; inhibited by dimyristoyl phosphatidate, a cardiolipin (allosteric), dipalmitoyl phosphatidate, 1-stearoyl-2-stearoyl-sn-glycerol 3-phosphate, (trans-, trans-)dioleoyl phosphatidate; evidence: experimental, PMID 353047, 1663113, 7918616, 19341704, 29933046. Note: The enzyme can weakly catalyze the reverse reaction with relaxed substrate specificity [PMID 1663113].  Based on its absence in a clsA mutant, ClsA can utilize phosphatidylcholine (not normally present in E. coli) and n-propanol to produce phosphatidylpropanol [PMID 29933046].
   enzyme: cardiolipin synthase, encoded by clsB (b0789); activated by phosphate; inhibited by a 1,2-diacyl-sn-glycerol-3-phosphate, a cardiolipin; evidence: experimental, PMID 10634942, 22988102, 27760827
   follows step 8
[CDP-diacylglycerol biosynthesis I]
11. an acyl-CoA + sn-glycerol 3-phosphate => a 1-acyl-sn-glycerol-3-phosphate + coenzyme A (EC 2.3.1.15; RXN-1381)
   enzyme: acyl-CoA:sn-glycerol-3-phosphate 1-O-acyltransferase, encoded by plsB (b4041); activated by Mg2+, spermidine; inhibited by coenzyme A, phenylglyoxal, phosphate (competitive), ethyleneglycol-P (mixed), 1,3-propanediol-P (mixed), L-glyceraldehyde 3-phosphate (competitive), DL-glyceraldehyde-3-phosphate (mixed), glycerone phosphate (mixed), ACP-MONOMER, diacetyl, 3,4,-dihydroxybutylphosphonate (mixed), 3,4,-dihydroxybutylphosphonate, 1,3-propanediol-P, ethyleneglycol-P, glycerone phosphate, DL-glyceraldehyde-3-phosphate; evidence: experimental, PMID 7026564. Note: The apparent Km value for sn-glycerol-3-phosphate was 150 μM using either palmitoyl-CoA or palmitoyl-ACP as acyl donor. Lower apparent Km values and higher Vmax values were found for thioesters of saturated fatty acids than for thioesters of unsaturated fatty acids [PMID 7026564].
   follows step 1
12. an acyl-CoA + a 1-acyl-sn-glycerol-3-phosphate => coenzyme A + a 1,2-diacyl-sn-glycerol-3-phosphate (EC 2.3.1.51; RXN-1623)
   enzyme: acyl-CoA:1-acyl-sn-glycerol-3-phosphate 2-O-acyltransferase, encoded by plsC (b3018); inhibited by an apo-[acp]; evidence: experimental, PMID 7005223, 2211622, 6351928, 3056107, 9514885, 24879803, 27711229

Genes (14): gpsA, plsB, plsC, cdsA, pssA, psd, pgsA, pgpB, pgpC, pgpA, clsC, clsA, clsB, acpP

Identifier: PHOSLIPSYN-PWY
Pathway class: Phospholipid Biosynthesis
Sub-pathways: cardiolipin biosynthesis III; CDP-diacylglycerol biosynthesis II; phosphatidylserine and phosphatidylethanolamine biosynthesis I; cardiolipin biosynthesis I; CDP-diacylglycerol biosynthesis I
Linked pathways: sn-glycerol 3-phosphate -> sn-glycerol 3-phosphate:phosphate antiporter; glycerone phosphate -> glycolysis I (from glucose 6-phosphate)
Evidence: experimental
References: PMID 3294813, 3531205

Summary:
Phospholipids are membrane components in E. coli. The major phospholipids of E. coli are phosphatidylethanolamine, phosphatidylglycerol and cardiolipin. All phospholipids contain sn-glycerol-3-phosphate esterified with fatty acids at the sn-1 and sn-2 positions. 

In addition to providing the membrane matrix, phospholipids are also involved in synthesizing several types of surface molecules. The phosphoethanolamine head groups of phosphatidylethanolamine are transferred and attached to the lipopolysaccharide (LPS) core sugars and to periplasmic membrane-derived oligosaccharides (MDO). The head group of phosphatidylglycerol is used for modifying various lipoproteins and MDO. The entire molecule is used in the synthesis of cardiolipin. [PMID 2404013]
